Regulon: DVU3111 regulon
Species: Desulfovibrio vulgaris Hildenborough
Database: RegPrecise 3
Biological process: Alkaline stress response
Regulator family: CRP
Regulator locus tag: DVU3111
Regulog: DVU3111 - Desulfovibrionales
Regulator type: Transcription factor
Size: 4 genes in 3 operons
Method: comparative genomics reconstruction; positions are relative to the first gene's start codon

Regulated operons:
Operon DVU3111
  Site: CCGTGCTGGGCATGACTG at -122 (score 5.2)
  DVU3111: transcriptional regulator, Crp/Fnr family
Operon DVU3110-DVU3109
  Site: CTGTAGCCCAGGCTACGG at -74 (score 5)
  DVU3110: L-aspartate oxidase, putative
  DVU3109: 4Fe-4S ferredoxin, iron-sulfur binding
Operon nhaC-2
  Site: CCGTGATGCCCGCCACGG at -101 (score 5.8)
  nhaC-2 (DVU3108): Na+/H+ antiporter NhaC
